MCH1 (SGD:S000002212)
GO-CAM causal activity model. Organism: Saccharomyces cerevisiae S288C.

Annotated activities:
- MCH1 has no recorded biological process [no data found: GO_REF:0000015]
- MCH1 has no recorded molecular function [no data found: GO_REF:0000015]
Other statements:
- MCH1 (located in fungal-type vacuole membrane) [high throughput direct assay: PMID 26928762]